Enzyme: dynein ATPase
EC 5.6.1.2
Class: Isomerases > Isomerases altering macromolecular conformation > Enzymes altering polypeptide conformation or assembly
Systematic name: ATP phosphohydrolase (tubulin-translocating)
Also called: dynein adenosine 5'-triphosphatase

[Reaction]
- ATP + H2O + a dynein associated with a microtubule at position n = ADP + phosphate + a dynein associated with a microtubule at position n-1 (toward the minus end)

[Substrates]
- ATP; H2O; dynein associated with a microtubule at position n

[Products]
- ADP; phosphate; dynein associated with a microtubule at position n-1 (toward the minus end)

[Comment]
- A multisubunit protein complex associated with microtubules. Hydrolysis of ATP provides energy for the movement of organelles (endosomes, lysosomes, mitochondria) along microtubules to the centrosome towards the microtubule's minus end. It also functions in the movement of eukaryotic flagella and cilia. It consists of two heavy chains (about 500 kDa), three-four intermediate chains (about 70 kDa) and four light chains (about 50 kDa).

[History]
- EC 5.6.1.2 created 1984 as EC 3.6.1.33, transferred 2000 to EC 3.6.4.2, transferred 2018 to EC 5.6.1.2

[References]
- Summers KE and Gibbons IR. Adenosine triphosphate-induced sliding of tubules in trypsin-treated flagella of sea-urchin sperm. Proc Natl Acad Sci U S A 68:3092-6 (1971) PMID:5289252
- Gibbons IR. Dynein ATPases as microtubule motors. J Biol Chem 263:15837-40 (1988) PMID:2972702
- Gee M and Vallee R. The role of the dynein stalk in cytoplasmic and flagellar motility. Eur Biophys J 27:466-73 (1998) PMID:9760728
